Reaction: C140 Medium chain length Polylydroxyalkanoate [side 1] = C140 Medium chain length Polylydroxyalkanoate [side 2]
Mass and charge balanced. Transport between compartments.
Compounds:
- C140 Medium chain length Polylydroxyalkanoate (MNXM1092040; biggM:C140aPHA)

The same reaction in each source database:
- BiGG: C140 Medium chain length Polylydroxyalkanoate [model boundary] = C140 Medium chain length Polylydroxyalkanoate [cytosol]

Names: C140aPHA demand

Source identifiers: BiGG DM_C140aPHA_c
MetaNetX MNXR155870
